Caption: A proposed model for NDD development induced by pathogenic GRM7 mutations and rescued by AMN082. WT mGlu7 is stably expressed on the neuronal surface and necessary for axon outgrowth and presynaptic terminal development. Rapid degradation of mGlu7 variant proteins prevents axon outgrowth and presynaptic terminal development via the defective MAPK-cAMP-PKA signaling pathway and subsequent dysregulation of cytoskeletal dynamics. As some mGlu7 I154T is expressed on the neuronal surface, an mGlu7 agonist can restore impaired axon outgrowth and presynaptic terminal development (blue arrows). We propose that this scenario is the molecular basis for the development of mGlu7-related DDs/IDs and suggest mGlu7 as a potential therapeutic target for NDDs.
Paper: Pathogenic GRM7 Mutations Associated with Neurodevelopmental Disorders Impair Axon Outgrowth and Presynaptic Terminal Development. Jae-man Song, et al. J Neurosci. 2021 Mar 17;41(11):2344-2359. PMC7984599, F10
Pathway figure: Pathogenic GRM7 Mutations Associated with Neurodevelopmental Disorders Impair Axon Outgrowth and Presynaptic Terminal Development
